A KEGG ortholog group

Reactions catalysed
S-Adenosyl-L-methionine + Phenazine-1-carboxylate + H+ <=> S-Adenosyl-L-homocysteine + 5-Methylphenazine-1-carboxylate (R11533)

Pathways
Phenazine biosynthesis (map00405)
Metabolic pathways (map01100)
Biosynthesis of secondary metabolites (map01110)

Modules
Pyocyanine biosynthesis, chorismate => pyocyanine (M00835)

Functional classification
Enzymes > 2. Transferases > 2.1  Transferring one-carbon groups > 2.1.1  Methyltransferases > 2.1.1.327  this ortholog

The ortholog described above: phenazine-1-carboxylate N-methyltransferase
KEGG ortholog K21103
Symbol: phzM
EC: 2.1.1.327

Genes in model organisms
Pseudomonas aeruginosa PAO1: phzM

Cross-references
COG: COG2519
GO: 0102168

References
Mavrodi DV et al. Functional analysis of genes for biosynthesis of pyocyanin and phenazine-1-carboxamide from Pseudomonas aeruginosa PAO1. J Bacteriol 183:6454-65 (2001) doi:10.1128/JB.183.21.6454-6465.2001
Parsons JF et al. Structural and functional analysis of the pyocyanin biosynthetic protein PhzM from Pseudomonas aeruginosa. Biochemistry 46:1821-8 (2007) doi:10.1021/bi6024403
